chloroacetic acid
Cricetulus griseus, Comparative Toxicogenomics Database, MeSH C006972

Chloroacetic acid results in decreased activity of protein:
- GAPDH (PMID 21671678)

Effects on cell and tissue processes:
- [chloroacetic acid results in decreased activity of GAPDH protein] which results in decreased glyceraldehyde-3-phosphate dehydrogenase (NAD+) (phosphorylating) activity, in Ovary, Cell Line (PMID 21671678)
